Pathway figure: CRF1 receptor as the regulator of skin cells functions
Paper: Neuroendocrinology of the skin. Michal A Zmijewski, et al. Dermatoendocrinol. 2011 Jan-Mar;3(1):3-10. PMC3051846, F2
Possible Homo sapiens genes, matched automatically to the figure's text: CRHR1, HSPG2, PLCE1, PLCZ1, PLCB1, PLCB2, PLCB3, PLCB4, PLCD1, PLCD3, PLCD4, PLCG1, PLCG2, PRKAR1A, PRKAR1B, PRKAR2A, PRKAR2B, PRKACA, PRKACB, PRKACG, CREB1, CREB3, CREB5, CREB3L1, CREB3L2, CREB3L3, CREB3L4, CREM, ATF1, ATF2, FOS, FOSB, JUN, JUNB, JUND, MAPK1, MAPK3, MAPK11, MAPK12, MAPK13, MAPK14, MAPK8, MAPK9, MAPK10, MAPKAP1

Caption: CRF1 receptor as the regulator of skin cells functions. Ligand binding to CRF1 receptor activates at least three Gα subunits (αs, αi and αq) of G-protein resulting in stimulation cAMP production by adenylate cyclase (AC) with subsequent cAMP-induced phosphorylation of CREB and activation of cAMP-responsive element (CRE). Mobilization of calcium (Ca+2) results in activation of calcium-responsive element (CARE). Activation of AP can also trigger mitogen-activated protein kinases (MAPK) pathway through protein kinase A (PKA). In addition, αq-mediated stimulation of phospholipase C results in IP3-driven activation of Activator Protein 1 (AP-1) dependent promoters. Downstream signaling from CRF1 receptor regulates expression of several genes including POMC, several interleukins, involucrine and cytokeratin 14. The phenotypic effects of stimulation include: stimulation of differentiation, steroidogenesis, melanogenesis and release of arachidonic acid. CRF inhibits cell division and regulates immune response. See text and citations within for details in Zmijewski et al. Reproduced with permission from Acta Biochim Pol.
